#; ywjF-acdA-rpoE

Organism: Bacillus subtilis 168
Source: DBTBS 4.1

Genes; Synonyms; Direction; Genome position; function, COG ID and conserved groups, where given
ywjF; -; 3813405..3815522; ywjF-BAC
acdA; -; 3813246..3814385; COG1960I; x0639-BAC x0817-BAC
rpoE; -; 3812542..3813063; COG3343K; rpoE-LAB rpoE-STA rpoE-STR
Operon evidence: Northern blotting (4.2 kb transcript)
Reference: Trach K, et al. (1988), Matsuoka H, et al. (2006)
Comments: An internal promoter in front of rpoE leads to a 0.7 kb monocistronic rpoE transcript.
Binding factor
Regulation; Location; Absolute position; Binding seq.(cis-element); Experimental evidence
YsiA; Negative; -37:+6; 3816557..3816599; TATTGACTGAACACTCATTCATTATTTATCATAAAGATAATCT
Matsuoka H, et al. (2006): NB DB PE GS FT RG
SigA; Promoter; -37:+6; 3816557..3816599; TATTGACTGAACACTCATTCATTATTTATCATAAAGATAATCT
Matsuoka H, et al. (2006): PE NB
SigA; Promoter; -52:+12; 3813138..3813201; ATTAACGCTGTTAAGGGTAGCATATTCTGTTTTATTTTGTTTATAATGAGAGGTATGGTTTGTA
Lopez de Saro FJ, et al. (1999): PE
Terminator sequence; Absolute position; Position from stop codon; Free energy [kcal/mol]
Downstream of
GTTATGCTCCCTTTCAAGAAATTGAAAGGGAGCTTTCTTATTTTCACC >>>>>>>>>>>> <<<<<<<<<<<<
rpoE
